Organism: Bos taurus
Source: CORUM 5.0

Subunits:
ATP5F1A
ATP5F1B
ATP5F1C
ATP5F1D
ATP5F1E
ATP5IF1

Complex: F1-ATPase-IF1 (inhibitor protein) complex, mitochondrial